Drug: Oxfenicine (USAN/INN)
KEGG drug D05292

Properties
Formula: C8H9NO3
Exact mass: 167.0582
Mol weight: 167.16

Efficacy
Vasodilator, Carnitine palmitoyltransferase inhibitor

Pathways of the targets
Fatty acid degradation (hsa00071)
Fatty acid metabolism (hsa01212)
Adipocytokine signaling pathway (hsa04920)

Classification
Target-based classification of drugs > Enzymes > Transferases (EC2) > Acyltransferases > CPT1

Comment
Same as: C12323

Cross-references
CAS: 32462-30-9
PubChem: 47206995
ChEBI: 31755
PDB-CCD: D4P[PDBj]
LigandBox: D05292
J-GLOBAL: J17.730J
